One subsystem of OptFlux repository model iLC915, a genome-scale metabolic model of Komagataella phaffii GS115: 16 reactions and 17 genes.

- 2 5-Aminolevulinate_C5H9NO3 => 2 H2O_H2O + Porphobilinogen_C10H14N2O4 in the cytoplasm. 5-aminolevulinate hydro-lyase (adding 5-aminolevulinate and, encoded by PAS_chr4_0418.
- H2O_H2O + 4 Porphobilinogen_C10H14N2O4 => Hydroxymethylbilane_C40H46N4O17 + 4 NH3_NH3 in the cytoplasm. porphobilinogen:(4-[2-carboxyethyl]-3-[carboxymethyl]pyrrol-2-, encoded by PAS_chr1-4_0303.
- Hydroxymethylbilane_C40H46N4O17 => H2O_H2O + Uroporphyrinogen III_C40H44N4O16 in the cytoplasm. Hydroxymethylbilane hydro-lyase(cyclizing), encoded by PAS_chr2-1_0533.
- Uroporphyrinogen III_C40H44N4O16 => Coproporphyrinogen III_C36H44N4O8 + 4 CO2_CO2 in the cytoplasm. Uroporphyrinogen-III carboxy-lyase, encoded by PAS_chr3_0954.
- Coproporphyrinogen III_C36H44N4O8 + Oxygen_O2 => Protoporphyrinogen IX_C34H40N4O4 + 2 H2O_H2O + 2 CO2_CO2 in the cytoplasm. Coproporphyrinogen:oxygen oxidoreductase(decarboxylating), encoded by PAS_chr3_0943.
- Uroporphyrinogen III_C40H44N4O16 + 2 S-Adenosyl-L-methionine_C15H22N6O5S => Precorrin 2_C42H48N4O16 + 2 S-Adenosyl-L-homocysteine_C14H20N6O5S in the cytoplasm. S-Adenosyl-L-methionine:uroporphyrin-III C-methyltransferase, encoded by PAS_chr1-3_0078.
- NAD+_C21H28N7O14P2 + Precorrin 2_C42H48N4O16 => NADH_C21H29N7O14P2 + Sirohydrochlorin_C42H46N4O16 + H+_H in the cytoplasm. S-Adenosyl-L-methionine:uroporphyrin-III C-methyltransferase, encoded by PAS_chr1-4_0222.
- Sirohydrochlorin_C42H46N4O16 + Fe2+_Fe => Siroheme_C42H44FeN4O16 + 2 H+_H in the cytoplasm. S-Adenosyl-L-methionine:uroporphyrin-III C-methyltransferase, encoded by PAS_chr1-4_0222.
- Oxygen_O2 + 4 H+_H + 4 Fe2+_Fe => 2 H2O_H2O + 4 Fe3+_Fe in the cytoplasm. L-ascorbate:oxygen oxidoreductase, encoded by PAS_chr2-1_0787 or Q9C1Z1_PICPA.
- FMN_C17H21N4O9P + NADPH_C21H30N7O17P3 + H+_H => Reduced FMN_C17H23N4O9P + NADP+_C21H29N7O17P3 in the cytoplasm. FMNH2:NADP+ oxidoreductase, encoded by PAS_chr3_0377 or PAS_chr1-4_0139.
- 2 Protoporphyrinogen IX_C34H40N4O4 + 3 Oxygen_O2 => 2 Protoporphyrin_C34H34N4O4 + 6 H2O_H2O in the mitochondria. Protoporphyrinogen-IX:oxygen oxidoreductase, encoded by PAS_chr4_0055.
- Protoporphyrin_C34H34N4O4 + Fe2+_Fe => 2 H+_H + Heme_C34H32FeN4O4 in the mitochondria. protoheme ferro-lyase (protoporphyrin-forming), encoded by PAS_chr3_0264.
- Heme_C34H32FeN4O4 => Ferricytochrome c_C42H44FeN8O8S2R4 in the mitochondria. Cytochrome c apocytochrome-c-lyase, encoded by PAS_chr2-2_0293 and PAS_chr2-2_0290.
- Heme_C34H32FeN4O4 => Heme O_C49H58FeN4O5 in the mitochondria. Transferase, encoded by PAS_chr1-3_0194.
- Heme O_C49H58FeN4O5 => Heme A_C49H56FeN4O6 in the mitochondria. Transferase, encoded by PAS_chr4_0449.
- Uroporphyrinogen I_C40H44N4O16 => Coproporphyrinogen I_C36H44N4O8 + 4 CO2_CO2 in the cytoplasm. Uroporphyrinogen I carboxy-lyase, encoded by PAS_chr3_0954.

Genes: PAS_chr4_0418, PAS_chr2-1_0533, PAS_chr2-2_0293, PAS_chr2-2_0290, PAS_chr1-4_0222, PAS_chr3_0264, PAS_chr2-1_0787, Q9C1Z1_PICPA, PAS_chr3_0943, PAS_chr4_0055, PAS_chr3_0954, PAS_chr3_0377, PAS_chr1-4_0139, PAS_chr1-3_0078, PAS_chr4_0449, PAS_chr1-3_0194, PAS_chr1-4_0303

Subsystem: Porphyrin and chlorophyll metabolism